Automatic matches of the figure's words to Homo sapiens gene names (unchecked): EGFR, SRC, CTNNB1, CCND1, TCF7L2

Caption: The MUC1-C cytoplasmic domain contains a SAGNGGSSLS motif that binds directly to the β-catenin Armadillo repeats (insert) (; ). GSK3β, an effector of the Wnt pathway, binds to the upstream STDRSPYEKV site, phosphorylates Ser-44 and blocks GSK3β-mediated degradation of β-catenin (; ). Phosphorylation of (i) Tyr-46 by EGFR and SRC, and (ii) Thr-41 by PKCδ increases the interaction between MUC1-C and β-catenin (insert) (; ; ). Cytoplasmic MUC1-C homodimers bind to β-catenin and stabilize β-catenin by blocking GSK3β-mediated phosphorylation and degradation of β-catenin. In the nucleus, MUC1-C forms a complex with β-catenin and TCF7L2 on the cyclin D1 promoter and coactivates cyclin D1 expression ().
Paper: MUC1-C Oncoprotein as a Target in Breast Cancer; Activation of Signaling Pathways and Therapeutic Approaches. Donald W. Kufe. Oncogene. ;32(9):1073-1081. PMC3621754, F5
Pathway figure: MUC1-C Oncoprotein as a Target in Breast Cancer; Activation of Signaling Pathways and Therapeutic Approaches
